PLysRS-Ap4A Pathway in Mast Cells Regulates the Switch from Host Defense to a Pathological State
The pLysRS-Ap4A Pathway in Mast Cells Regulates the Switch from Host Defense to a Pathological State. Sharmila Govindaraj, et al. Int J Mol Sci. 2021 Jun;22(11):5620. PMC8198065, F2

Represents the schematic diagram of pLysRS-Ap4A signaling activation during cancer metastasis. During chronic inflammation, the immune cells, such as mast cells (MCs), tumor-associated macrophages (TAMs), etc., release an abundance of growth factors, cytokines, chemokines, prostaglandins, and reactive oxygen species in the tumor microenvironment which can promote tumor metastasis. The released growth factors, chemokines and cytokines cause the activation of the pLysRS-Ap4A-regulated MITF pathway. Thus, it promotes cancer cell survival, proliferation, migration and metastasis. Hence, the pLysRS-Ap4A-regulated MITF pathway is the main hallmark in both cancer and immune cells.

Automatic matches of the figure's words to Homo sapiens gene names (unchecked): MSC, MTOR, MITF
